Glycogens (cpd27186) in ModelSEED biochemistry

formula C204H340O171R2, charge 0, mass 666.0; SMILES *O[C@H]1O[C@H](CO)[C@@H](O[C@H]2O[C@H](CO[C@H]3O[C@H](CO)[C@@H](O[C@H]4O[C@H](CO)[C@@H](O[C@H]5O[C@H](CO)[C@@H](O[C@H]6O[C@H](CO)[C@@H](O[C@H]7O[C@H](CO)[C@@H](O[C@H]8O[C@H](CO)[C@@H](O[C@H]9O[C@H](CO)[C@@H](O[C@H]%10O[C@H](CO)[C@@H](O)[C@H](O)[C@H]%10O)[C@H](O)[C@H]9O)[C@H](O)[C@H]8O)[C@H](O)[C@H]7O)[C@H](O)[C@H]6O)[C@H](O)[C@H]5O)[C@H](O)[C@H]4O)[C@H](O)[C@H]3O)[C@@H](O[C@H]3O[C@H](CO)[C@@H](O[C@H]4O[C@H](CO)[C@@H](O[C@H]5O[C@H](CO)[C@@H](O[C@H]6O[C@H](CO)[C@@H](O[C@H]7O[C@H](CO)[C@@H](O[C@H]8O[C@H](CO)[C@@H](O[C@H]9O[C@H](CO[C@H]%10O[C@H](CO)[C@@H](O[C@H]%11O[C@H](CO)[C@@H](O[C@H]%12O[C@H](CO)[C@@H](O[C@H]%13O[C@H](CO[C@H]%14O[C@H](CO)[C@@H](O[C@H]%15O[C@H](CO)[C@@H](O[C@H]%16O[C@H](CO)[C@@H](O[C@H]%17O[C@H](CO)[C@@H](O[C@H]%18O[C@H](CO)[C@@H](O[C@H]%19O[C@H](CO)[C@@H](O[C@H]%20O[C@H](CO)[C@@H](O[C@H]%21O[C@H](CO)[C@@H](O)[C@H](O)[C@H]%21O)[C@H](O)[C@H]%20O)[C@H](O)[C@H]%19O)[C@H](O)[C@H]%18O)[C@H](O)[C@H]%17O)[C@H](O)[C@H]%16O)[C@H](O)[C@H]%15O)[C@H](O)[C@H]%14O)[C@@H](O[C@H]%14O[C@H](CO)[C@@H](O[C@H]%15O[C@H](CO)[C@@H](O[C@H]%16O[C@H](CO)[C@@H](O[C@H]%17O[C@H](CO)[C@@H](O)[C@H](O)[C@H]%17O)[C@H](O)[C@H]%16O)[C@H](O)[C@H]%15O)[C@H](O)[C@H]%14O)[C@H](O)[C@H]%13O)[C@H](O)[C@H]%12O)[C@H](O)[C@H]%11O)[C@H](O)[C@H]%10O)[C@@H](O[C@H]%10O[C@H](CO)[C@@H](O*)[C@H](O)[C@H]%10O)[C@H](O)[C@H]9O)[C@H](O)[C@H]8O)[C@H](O)[C@H]7O)[C@H](O)[C@H]6O)[C@H](O)[C@H]5O)[C@H](O)[C@H]4O)[C@H](O)[C@H]3O)[C@H](O)[C@H]2O)[C@H](O)[C@H]1O

Synonyms: 6-alpha-D-(1,4-alpha-D-glucano)-glucan; a branching glycogen; a glycogen

MetaCyc Glycogens

Formed in:
- 1-4-alpha-D-Glucan <=> Glycogens (rxn19859, EC 2.4.1.18)
- POLY-GLUCOSYLATED-GLYCOGENINS <=> Glycogens (rxn24365, EC 2.4.1.18)
- H2O + Glycogens <=> D-Glucose + Glycogens (rxn60806)
Consumed in:
- Phosphate + Glycogens <=> Glucose-1-phosphate + CPD0-971 (rxn19864, EC 2.4.1.1)
- Phosphate + Glycogens <=> Glucose-1-phosphate + Maltotetraose (rxn19869, EC 2.4.1.1)
- Glycogens <=> Maltodextrins (rxn23920, EC 3.2.1.68)
- H2O + Glycogens <=> Maltodextrins (rxn44105)